Pde1a
Organism: Mus musculus
Protein name: Dual specificity calcium/calmodulin-dependent 3',5'-cyclic nucleotide phosphodiesterase 1A

Ligands in cell-cell communication lists:
1. Calm1 (Calmodulin-1): listed by Cain 2020, NicheNet v1, OmniPath ligrecextra; stimulation; PMID 32196115, 23456740, 3021730, 12135876
2. Calm2 (Calmodulin-2): listed by Cain 2020, NicheNet v1
3. App (Amyloid-beta precursor protein): listed by NicheNet v1; predicted
4. Calm3 (Calmodulin-3): listed by Cain 2020